# Spt-I, Serine palmitoyltransferase subunit I (Drosophila melanogaster)

Lipid-related gene in the LIPID MAPS Proteome Database (LMP009165). Gene ID 36448. UniProt Q6NR46.

Synonyms: CG4016; Dmel\CG4016; l(2)SH1626; l(2)SH2 1626; lcb1; SPT-I; Spt1
Map Location: 49F4-49F4
GO function: pyridoxal phosphate binding (IEA); serine C-palmitoyltransferase activity (IEA)
GO process: biosynthetic process (IEA)
Domains: Aminotransferase, class I/classII; Pyridoxal phosphate-dependent transferase; Pyridoxal phosphate-dependent transferase, major region, subdomain 1